Adam22: innate immunity interactions
Curated in InnateDB. Organism: Mus musculus.

Adam22 interacts with Lgi1 (physical association). coimmunoprecipitation, brain, PMID 18974846
Adam22 interacts with Lgi4 (physical association). enzyme linked immunosorbent assay, brain, PMID 18974846